Reaction: H+ + NADPH + O2 + Daidzein <-> H2O + NADP+ + 2'-Hydroxydaidzein (SABIO-RK)
Pathways: Biosynthesis of secondary metabolites; Flavonoid biosynthesis; Isoflavonoid biosynthesis
KEGG Reaction: R06606